GPR62 (G protein-coupled receptor 62)
Signalling relations curated in SPIKE. Organism: Homo sapiens.

Member of: Rhodopsin-alpha (family)